Distinct phases of siRNA synthesis in an endogenous RNAi pathway in C. elegans soma
Distinct phases of siRNA synthesis in an endogenous RNAi pathway in C. elegans soma. Jonathan I. Gent, et al. Mol Cell. ;37(5):679-689. PMC2838994, F6

All factors implicated by our data in the somatic ERI pathway are included in the model. The dashed line through the center represents a conceptual division between the primary and secondary phases of the pathway; our data do not exclude more complicated feedback mechanisms in either direction. The Argonautes labeled with a “?” are included to indicate that NRDE-3 may be one of multiple Argonautes with a substantial role in the secondary phase. The NIHMS has received the file ‘mmc1.pdf’ as . The file will not appear in this PDF Receipt, but it will be linked to the web version of your manuscript.

Candidate Caenorhabditis elegans genes, from OCR of the figure and alias matching: rrf-3, eri-1, eri-9, rde-4, dcr-1, ergo-1, rrf-1, nrde-3
